Organism: Nitrosomonas eutropha (strain DSM 101675 / C91 / Nm57)

Member: Phosphate acyltransferase, gene plsX (Neut_0471), UniProt Q0AIS3, EC 2.3.1.274
  a fatty acyl-[ACP] + phosphate = an acyl phosphate + holo-[ACP] [RHEA:42292]
  Location: Cytoplasm
  Function: Catalyzes the reversible formation of acyl-phosphate (acyl-PO(4)) from acyl-[acyl-carrier-protein] (acyl-ACP). This enzyme utilizes acyl-ACP as fatty acyl donor, but not acyl-CoA.
  Evidence for the pathway: by sequence model
Member: Glycerol-3-phosphate acyltransferase, gene plsY (Neut_0295), UniProt Q0AJ92, EC 2.3.1.275
  an acyl phosphate + sn-glycerol 3-phosphate = a 1-acyl-sn-glycero-3-phosphate + phosphate [RHEA:34075]
  Location: Cell inner membrane; Multi-pass membrane protein
  Function: Catalyzes the transfer of an acyl group from acyl-phosphate (acyl-PO(4)) to glycerol-3-phosphate (G3P) to form lysophosphatidic acid (LPA). This enzyme utilizes acyl-phosphate as fatty acyl donor, but not acyl-CoA or acyl-ACP.
  Evidence for the pathway: by sequence model

Pathway: phospholipid metabolism (lipid metabolism) in Nitrosomonas eutropha (strain DSM 101675 / C91 / Nm57).
